L-leucine biosynthesis in Thermobifida fusca (strain YX)

Class: Amino-acid biosynthesis

Sub-pathway: L-leucine from 3-methyl-2-oxobutanoate
Step 1 of 4: 2-isopropylmalate synthase, gene leuA (Tfu_0850), UniProt Q47RM9, EC 2.3.3.13
  3-methyl-2-oxobutanoate + acetyl-CoA + H2O = (2S)-2-isopropylmalate + CoA + H(+) [RHEA:21524]
  Cofactors: Mg(2+)
  Location: Cytoplasm
  Evidence for the pathway: by sequence model
Step 2 of 4: 3-isopropylmalate dehydratase large subunit, gene leuC (Tfu_0626), UniProt Q47SA3, EC 4.2.1.33
  (2R,3S)-3-isopropylmalate = (2S)-2-isopropylmalate [RHEA:32287]
  Cofactors: [4Fe-4S] cluster
  Function: Catalyzes the isomerization between 2-isopropylmalate and 3-isopropylmalate, via the formation of 2-isopropylmaleate.
  Evidence for the pathway: by sequence model
Step 2 of 4: 3-isopropylmalate dehydratase small subunit, gene leuD (Tfu_0627), UniProt Q47SA2, EC 4.2.1.33
  (2R,3S)-3-isopropylmalate = (2S)-2-isopropylmalate [RHEA:32287]
  Evidence for the pathway: by sequence model
Step 3 of 4: 3-isopropylmalate dehydrogenase, gene leuB (Tfu_0615), UniProt Q47SB4, EC 1.1.1.85
  (2R,3S)-3-isopropylmalate + NAD(+) = 4-methyl-2-oxopentanoate + CO2 + NADH [RHEA:32271]
  Cofactors: Mg(2+), Mn(2+)
  Location: Cytoplasm
  Function: Catalyzes the oxidation of 3-carboxy-2-hydroxy-4-methylpentanoate (3-isopropylmalate) to 3-carboxy-4-methyl-2-oxopentanoate. The product decarboxylates to 4-methyl-2 oxopentanoate.
  Evidence for the pathway: by sequence model
